PARAL1 (Homo sapiens): relations recorded in Comparative Toxicogenomics Database

PARAL1 is affected by S-(1,2-dichlorovinyl)-L-cysteine [PMID 35811015]; lipopolysaccharide [PMID 35811015].